MNXR151917: L-methionine:thioredoxin-disulfide S-oxidoreductase

Reaction: L-methionine (S)-S-oxide (MNXM1106045) + H(+) (MNXM1) + Thioredoxin (MNXM741334) = trdox (MNXM729079) + L-methionine (MNXM738804) + H2O (WATER)
Mass and charge balanced.
EC numbers: 1.8.4.11 (peptide-methionine (S)-S-oxide reductase); 1.8.4.13 (L-methionine (S)-S-oxide reductase)

The same reaction in each source database:
- ModelSEED rxn07437 (L-methionine:thioredoxin-disulfide S-oxidoreductase; R07606): H2O + L-Methionine + trdox = trdrd + L-Methionine (S)-S-oxide
